5-hydroxy-L-arginine = guanidine + L-glutamate 5-semialdehyde
Rhea reaction RHEA:31527

Left side:
- 5-hydroxy-L-arginine [5-hydroxy-L-arginine(1+)]: CHEBI:231271; formula C6H15N4O3, charge 1; SMILES NC(=[NH2+])NC(O)CC[C@H]([NH3+])C(=O)[O-]
Right side:
- guanidine [guanidinium]: CHEBI:30087; formula CH6N3, charge 1; SMILES NC(N)=[NH2+]
- L-glutamate 5-semialdehyde [L-glutamic 5-semialdehyde zwitterion]: CHEBI:58066; formula C5H9NO3, charge 0; SMILES [NH3+][C@@H](CCC=O)C(=O)[O-]
Reaction SMILES (left to right): NC(=[NH2+])NC(O)CC[C@H]([NH3+])C(=O)[O-]>>NC(N)=[NH2+].[H]C(=O)CC[C@H]([NH3+])C(=O)[O-]
Status: approved, chemically balanced.
Cross-references: MetaCyc RXN-12536; KEGG R10082
Comment: This reaction can occur spontaneously. RHEA:31527 part of RHEA:31535.

Literature: PMID:1445325, PMID:1445291, PMID:38619227, PMID:1770346
